# Pigc, phosphatidylinositol glycan anchor biosynthesis, class C (Mus musculus)

Lipid-related gene in the LIPID MAPS Proteome Database (LMP002592). Gene ID 67292. UniProt Q9CXR4.

Synonyms: 3110030E07Rik; AW212108
Alternate names: phosphatidylinositol N-acetylglucosaminyltransferase subunit C; PIG-C; phosphatidylinositol-glycan biosynthesis class C protein
Map Location: 1 H2.1 1
EC Number: 2.4.1.198
Catalytic Activity: UDP-N-acetyl-D-glucosamine + 1-phosphatidyl- 1D-myo-inositol = UDP + 6-(N-acetyl-alpha-D-glucosaminyl)-1- phosphatidyl-1D-myo-inositol.
Function: Part of the complex catalyzing the transfer of N- acetylglucosamine from UDP-N-acetylglucosamine to phosphatidylinositol, the first step of GPI biosynthesis. {ECO:0000250}.
Pathway: Glycolipid biosynthesis; glycosylphosphatidylinositol- anchor biosynthesis.
Similarity: Belongs to the PIGC family. {ECO:0000305}.
Subcellular Location: Endoplasmic reticulum membrane {ECO:0000305}; Multi-pass membrane protein {ECO:0000305}.
Subunit: Associates with PIGA, PIGH, PIGP, PIGQ and DPM2. The latter is not essential for activity (By similarity). {ECO:0000250}.
KEGG pathways: Glycosylphosphatidylinositol(GPI)-anchor biosynthesis; Metabolic pathways
Reactome pathways: Synthesis of glycosylphosphatidylinositol (GPI)
GO function: phosphatidylinositol N-acetylglucosaminyltransferase activity (IEA)
GO process: GPI anchor biosynthetic process (IEA)
GO component: glycosylphosphatidylinositol-N-acetylglucosaminyltransferase (GPI-GnT) complex (IEA); integral component of membrane (IEA)
Domains: Phosphatidylinositol N-acetylglucosaminyltransferase subunit C